Organism: Homo sapiens
Source: PhosphoSitePlus disease-associated sites

Proteins with increased modification (3):
- MAPK1 (mitogen-activated protein kinase 1): Y187-p increased (in tumors with activated RET (S891A allele)); T185-p increased (in tumors with activated RET (S891A allele)); PMID 17209045
- MAPK3 (mitogen-activated protein kinase 3): Y204-p increased (in tumors with activated RET (S891A allele)); T202-p increased (in tumors with activated RET (S891A allele)); PMID 17209045
- STAT3 (signal transducer and activator of transcription 3): S727-p increased (in tumors with activated RET (S891A allele)); PMID 17209045

Proteins with other changes (1):
- RET (ret proto-oncogene): Y791-p mutation of site; S891-p mutation of site; PMID 15753368

Disease: medullary thyroid carcinoma
